MNXR169945: reaction in the MetaNetX namespace

Reaction: UDP (MNXM1102128) + H(+) (MNXM1) + 16beta,17beta-estriol 16-O-(beta-D-glucuronate) (MNXM745093) = UDP-alpha-D-glucuronate (MNXM1104890) + 16beta,17beta-estriol (MNXM163130)
Mass and charge balanced.
Compounds:
- UDP (MNXM1102128; chebi:58223), C9H11N2O12P2, charge -3, SMILES O=C1C=CN([C@@H]2O[C@H](COP(=O)([O-])OP(=O)([O-])[O-])[C@@H](O)[C@H]2O)C(=O)N1
- H(+) (MNXM1; mnx:PROTON), H, charge 1, SMILES [H+]
- 16beta,17beta-estriol 16-O-(beta-D-glucuronate) (MNXM745093; chebi:136886), C24H31O9, charge -1, SMILES C[C@]12CC[C@@H]3C4=CC=C(O)C=C4CC[C@H]3[C@@H]1C[C@H](O[C@@H]1O[C@H](C(=O)[O-])[C@@H](O)[C@H](O)[C@H]1O)[C@@H]2O
- UDP-alpha-D-glucuronate (MNXM1104890; chebi:58052), C15H19N2O18P2, charge -3, SMILES O=C1C=CN([C@@H]2O[C@H](COP(=O)([O-])OP(=O)([O-])O[C@H]3O[C@H](C(=O)[O-])[C@@H](O)[C@H](O)[C@H]3O)[C@@H](O)[C@H]2O)C(=O)N1
- 16beta,17beta-estriol (MNXM163130; chebi:87620), C18H24O3, charge 0, SMILES C[C@]12CC[C@@H]3C4=CC=C(O)C=C4CC[C@H]3[C@@H]1C[C@H](O)[C@@H]2O

The same reaction in each source database:
- Rhea 52880: 16beta,17beta-estriol + UDP-alpha-D-glucuronate = 16beta,17beta-estriol 16-O-(beta-D-glucuronate) + UDP + H(+)
